Transcription factor: ZBTB17 (zinc finger and BTB domain containing 17)
Organism: Homo sapiens
Source: CollecTRI
Content: signed transcription factor to target gene interactions collected from curated and text-mined resources

Activated targets (6):
- LDLR (low density lipoprotein receptor): ExTRI, NTNU curated; PMID 11545736, 14704274
- RHOA (ras homolog family member A): ExTRI, NTNU curated; PMID 20383141, 22159222, 22235332
- EFNB2 (ephrin B2): GEREDB; PMID 17947461
- CDKN1C (cyclin dependent kinase inhibitor 1C): ExTRI, NTNU curated; PMID 14560010
- MXD4 (MAX dimerization protein 4): ExTRI, GEREDB; PMID 12418961, 16167342
- CD44 (CD44 molecule (IN blood group)): GEREDB; PMID 17947461

Repressed targets (4):
- CDKN1A (cyclin dependent kinase inhibitor 1A): ExTRI, NTNU curated, TRRUST; PMID 12384701, 12408820, 12545156, 14560010, 15616584, 16142238, 16706751, 18451802, 20190815, 21804610, 22000024, 22099967 and 1 more
- ESR1 (estrogen receptor 1): GEREDB; PMID 18847501
- NDRG2 (NDRG family member 2): ExTRI, NTNU curated; PMID 17050536, 18455888
- TFF1 (trefoil factor 1): GEREDB; PMID 18847501

Targets with no sign in the literature, counted as activated by default (34):
- SIN3A (SIN3 transcription regulator family member A): ExTRI; PMID 18451802
- HCFC1 (host cell factor C1): ExTRI; PMID 12244100
- BIN1 (bridging integrator 1): ExTRI; PMID 21447800
- SENP1 (SUMO specific peptidase 1): ExTRI; PMID 17164289
- LRRN3 (leucine rich repeat neuronal 3): ExTRI, NTNU curated; PMID 21908575
- NGFR (nerve growth factor receptor): ExTRI; PMID 21123453
- CEBPD (CCAAT enhancer binding protein delta): ExTRI, NTNU curated; PMID 17471507, 20426839
- FOXG1 (forkhead box G1): IntAct; PMID 26766587
- UBE2I (ubiquitin conjugating enzyme E2 I): ExTRI; PMID 17164289
- RB1 (RB transcriptional corepressor 1): ExTRI; PMID 22099967
- GABRA6 (gamma-aminobutyric acid type A receptor subunit alpha6): ExTRI; PMID 16391002
- ODC1 (ornithine decarboxylase 1): IntAct; PMID 26766587
- EBP (EBP cholestenol delta-isomerase): ExTRI; PMID 20426839
- MAPK1 (mitogen-activated protein kinase 1): ExTRI; PMID 14704274
- CAMK2N1 (calcium/calmodulin dependent protein kinase II inhibitor 1): IntAct; PMID 26766587
- SLC11A1 (solute carrier family 11 member 1): ExTRI, GEREDB; PMID 12110671, 15506972
- VPS72 (vacuolar protein sorting 72 homolog): IntAct; PMID 26766587
- TP53 (tumor protein p53): ExTRI; PMID 19901969
- CCR4 (C-C motif chemokine receptor 4): IntAct; PMID 26766587
- RBBP8 (RB binding protein 8, endonuclease): ExTRI; PMID 17164289
- TMEM11 (transmembrane protein 11): IntAct; PMID 26766587
- PIAS2 (protein inhibitor of activated STAT 2): ExTRI; PMID 14704274, 22053792, 25043018
- PCBP1 (poly(rC) binding protein 1): IntAct; PMID 26766587
- NTRK1 (neurotrophic receptor tyrosine kinase 1): ExTRI; PMID 21123453
- LEP (leptin): ExTRI; PMID 23544093
- AQP1 (aquaporin 1 (Colton blood group)): ExTRI; PMID 18451802
- BCL2 (BCL2 apoptosis regulator): ExTRI; PMID 17082179, 19549844, 21167753
- IL7R (interleukin 7 receptor): ExTRI; PMID 21167753
- NGF (nerve growth factor): ExTRI; PMID 21123453
- SAE1 (SUMO1 activating enzyme subunit 1): ExTRI; PMID 17164289
- ZBTB17 (zinc finger and BTB domain containing 17): ExTRI; PMID 25043018
- BGLAP (bone gamma-carboxyglutamate protein): ExTRI; PMID 9256341
- WIF1 (Wnt inhibitory factor 1): ExTRI; PMID 20697356
- CDKN2B (cyclin dependent kinase inhibitor 2B): ExTRI, TRRUST; PMID 11283613, 12244100, 15095404, 19164764, 19419955, 22000024, 24618291
